MNXR202518: reaction in the MetaNetX namespace

Reaction: reduced [NADPH--hemoprotein reductase] + dodecan-1-ol + O2 = oxidized [NADPH--hemoprotein reductase] + 1,10-dodecanediol + H2O
Not balanced or not checked.

The same reaction in each source database:
- Rhea 76787: dodecan-1-ol + reduced [NADPH--hemoprotein reductase] + O2 = 1,10-dodecanediol + oxidized [NADPH--hemoprotein reductase] + H2O + H(+)
